Reaction: diphosphate + cyclooctat-9-en-7-ol = (2E,6E,10E)-geranylgeranyl diphosphate + H2O
Mass and charge balanced.

The same reaction in each source database:
- MetaCyc: geranylgeranyl diphosphate + H2O => cyclooctat-9-en-7-ol + diphosphate
- ModelSEED: H2O + Geranylgeranyl diphosphate = PPi + H+ + cyclooctat-9-en-7-ol

Names: cyclooctat-9-en-7-ol synthase
EC numbers: 4.2.3.146 (cyclooctat-9-en-7-ol synthase)
Source identifiers: MetaCyc RXN-15429, ModelSEED rxn44832
MetaNetX MNXR150912
